TRIMs in the regulation of the immune response
Ubiquitin enzymes in the regulation of immune responses. Petra Ebner, et al. Crit Rev Biochem Mol Biol. 2017 Jul 4;52(4):425-460. PMC5490640, F7

TRIMs in the regulation of the immune response. (a) TRIM5α restricts retroviral infection. The TRIM5α SPRY domain interacts with the retroviral capsid lattice, which has two distinct consequences. First, TRIM5α recruits the autophagy machinery for degradation of the capsid. Second, TRIM5α in conjunction with UEV1A/UBC13 generates unanchored Lys 63-linked ubiquitin chains, which mediates TAK1 transactivation and subsequent NF-κB activation. (b) TRIM25 positively controls IFNβ production. By generating Lys 63-linked ubiquitin chains, TRIM25 releases RIG-I from its repressed conformation, which results in RIG-I tetramerization and subsequent IFNβ production. (c) TRIM6 controls type I interferon production and signaling, by generating Lys 48-linked, unanchored ubiquitin chains, which activate IKKɛ. Nipah virus antagonizes interferon signaling by targeting TRIM6 for degradation. (d) TRIM65 activates the cytoplasmic dsRNA sensor MDA5 by conjugation of Lys 63-linked ubiquitin chains on MDA5 Lys 743. TRIM65 is critical for MDA5 oligomerization and activation. Similar to TRIM56, Salmonella SopA can also interact with TRIM65 and mediate its degradation. However, unlike TRIM56, SopA does not interfere with TRIM65 E3 activity. (e) TRIM56 controls the STING-dependent cytosolic dsDNA response pathway by ubiquitinating STING with Lys 63-linked ubiquitin chains on Lys 150. Ubiquitination allows for STING dimerization, which is crucial for its activation. Salmonella SopA has been shown to bind and ubiquitinate TRIM56, thereby inhibiting it through preventing E3 ligase activity and degradation, respectively (see color version of this figure at www.tandfonline.com/ibmg).

Automatic matches of the figure's words to Homo sapiens gene names (unchecked): TRIM25, TRIM6, CTD, TRIM65, TRIM56
